MetaCyc pathway: salinosporamide A biosynthesis

17 reactions in ModelSEED biochemistry, ordered through shared intermediates.

1. rxn01256 | Chorismate pyruvatemutase | Chorismate => Prephenate | EC 5.4.99.5
2. rxn22078 | RXN-11721.c | Prephenate + Donor-H2 <=> Acceptor + Prephenic acid
3. rxn22079 | dehydroprephenate dehydratase (decarboxylating) | H+ + Prephenic acid => H2O + CO2 + 3-(cyclohexa-1,3-dien-1-yl)-2-oxopropanoate
4. rxn22080 | 3-(cyclohexa-1,3-dien-1-yl)-2-oxopropanoate reductase | 3-(cyclohexa-1,3-dien-1-yl)-2-oxopropanoate + Donor-H2 <=> Acceptor + 3-[(1S)-cyclohex-3-en-1-yl)]-2-oxopropanoate
5. rxn22081 | 3-[(1S)-cyclohex-3-en-1-yl)]-2-oxopropanoate aminotransferase | H+ + Aminated-Amine-Donors + 3-[(1S)-cyclohex-3-en-1-yl)]-2-oxopropanoate <=> L-3-cyclohex-2'-enylalanine + Deaminated-Amine-Donors | EC 2.6.1.-
6. rxn22082 | salinosporamide A synthase | Acetyl-CoA + chloroethylmalonyl-CoA + L-3-cyclohex-2'-enylalanine => 2 CoA + CO2 + H+ + Salinosporamide_A
7. rxn16483 | S-adenosyl-L-methionine:chloride adenosyltransferase | S-Adenosyl-L-methionine + Cl- <=> L-Methionine + 5-Deoxy-5-chloroadenosine | EC 2.5.1.94
8. rxn22072 | chloro-purine nucleoside phosphorylase | Phosphate + 5-Deoxy-5-chloroadenosine <=> Adenine + 5'-CIRP | EC 2.4.2.1
9. rxn22073 | 5-chloro-5-deoxyribose 1 phosphate phosphatase | H2O + 5'-CIRP => Phosphate + 5-chloro-5-deoxy-D-ribose | EC 3.1.3.-; dG'0 -4.7 +/- 0.5 kcal/mol (eQuilibrator)
10. rxn22070 | 5-chloro-5-deoxy-D-ribose-1-dehydrogenase | NAD + 5-chloro-5-deoxy-D-ribose <=> NADH + H+ + 5-chloro-5-deoxy-D-ribono-gamma-lactone | dG'0 -2.6 +/- 0.5 kcal/mol (eQuilibrator)
11. rxn22071 | RXN-11713.c | H2O + 5-chloro-5-deoxy-D-ribono-gamma-lactone => H+ + 5-chloro-5-deoxy-D-ribonate | dG'0 -5.9 +/- 0.6 kcal/mol (eQuilibrator)
12. rxn22074 | 5-chloro-5-deoxy-D-ribonate dehydratase | 5-chloro-5-deoxy-D-ribonate => H2O + 5-chloro-4-hydroxy-2-oxopentanoate | EC 4.2.1.-; dG'0 -8.6 +/- 0.3 kcal/mol (eQuilibrator)
13. rxn22075 | 5-chloro-4-hydroxy-2-oxopentanoate decarboxylase (acylating) | CoA + 5-chloro-4-hydroxy-2-oxopentanoate + Oxidized-ferredoxins <=> CO2 + H+ + 4-chloro-3-hydroxybutyryl-CoA + Reduced-ferredoxins | EC 4.1.1.-
14. rxn22076 | 4-chloro-3-hydroxybutyryl-CoA dehydratase | 4-chloro-3-hydroxybutyryl-CoA <=> H2O + 4-chloro-crotonyl-CoA | EC 4.2.1.-; dG'0 0.6 +/- 0.4 kcal/mol (eQuilibrator)
15. rxn22077 | chloroethylmalonyl-CoA dehydrogenase (decarboxylating) | NAD + chloroethylmalonyl-CoA <=> NADH + CO2 + 4-chloro-crotonyl-CoA | EC 1.1.1.-
16. rxn45089 | unnamed reaction | CoA + 5-chloro-4-hydroxy-2-oxopentanoate + 2 Oxidized-ferredoxins <=> CO2 + H+ + 4-chloro-3-hydroxybutyryl-CoA + 2 Reduced-ferredoxins
17. rxn48236 | salinosporamide A synthase | Acetyl-CoA + H+ + Acceptor + chloroethylmalonyl-CoA + L-3-cyclohex-2'-enylalanine <=> 2 CoA + CO2 + Salinosporamide_A + Donor-H2

Classes: Polyketide Biosynthesis; Secondary Metabolite Biosynthesis